Pathway figure: Regulatory oligomerization interface in yeast ceramide synthase
Paper: Structural and functional dissection of a higher-order oligomerization interface in yeast ceramide synthase. Qi Fang, et al. Nat Commun. 2026;17(NA). PMC13201657, F6

Caption: Left, Structural basis of the 4:4 assembly. The active 2:2 Lac1-Lip1 complex (top) can further dimerize via a specific interface involving the TM8 helices of the Lac1-B/B’ subunits (bottom). In this 4:4 structure, the twisted conformation of TM8 physically occludes the acyl-CoA binding pocket (red blockade), suggesting a potential autoinhibitory mechanism. Right, Complex in vivo functional outcomes. Under conditions of complex sphingolipid depletion (AbA treatment), Lac1WT cells (top) maintain an equilibrium between 2:2 and 4:4 assemblies and produce ceramides at regulated levels, yet exhibit growth defects. In contrast, cells harboring the Lac1L379A/L383A/I387A interface mutation (bottom) fail to form the 4:4 complex, accumulate lower levels of ceramides under the same stress, yet show a partial growth rescue. This indicates that the oligomerization interface is not a simple off-switch but is essential for the proper regulation of ceramide accumulation and cellular adaptation to sphingolipid pathway stress
